Blzf1 (MGI:MGI:1201607)
Organism: Mus musculus
Type: Gene Ontology causal activity model

Annotated activities:
- Blzf1 acts causally upstream of or within Golgi to plasma membrane protein transport [sequence orthology: GO_REF:0000008]
- Blzf1 acts causally upstream of or within Golgi organization [sequence orthology: GO_REF:0000008]
- Blzf1 has protein binding [physical interaction: PMID 11739401]
Other statements:
- Blzf1 (located in Golgi apparatus) [direct assay: PMID 11739401]
- Blzf1 (located in not nucleus) [sequence orthology: PMID 11739401]
- Blzf1 (located in nucleus) [sequence orthology: PMID 9129147]